Adenylated molybdopterin (cpd21090) in ModelSEED biochemistry

formula C20H23N10O12P2S2, charge -3, mass 724.0; SMILES N=c1[nH]c2c(c(=O)[nH]1)N[C@H]1C(S)=C([S-])[C@@H](COP(=O)([O-])OP(=O)([O-])OC[C@H]3O[C@@H](n4cnc5c(N)ncnc54)[C@H](O)[C@@H]3O)O[C@H]1N2; InChIKey XJXFAXLUOKQPAQ-YPRLVJTJSA-K

Synonyms: 5'-O-{[({[(5aR,8R,9aR)-2-amino-4-oxo-6-sulfanyl-7-sulfido-3,5,5a,8,9a,10-hexahydro-4H-pyrano[3,2-g]pteridin-8-yl]methoxy}phosphinato)oxy]phosphinato}adenosine; Adenylyl-molybdopterin; H2Dtpp-mADP; MPT-AMP(3-); adenylated molybdopterin(3-); adenylyl-molybdopterin; adenylyl-molybdopterin(3-); molybdopterin-AMP

KEGG C19848; MetaCyc CPD-8122; ChEBI 62727

Formed in:
- ATP + H+ + Molybdopterin <=> PPi + Adenylated molybdopterin (rxn16574, EC 2.7.7.75)
Consumed in:
- H+ + Molybdate + Adenylated molybdopterin => H2O + AMP + Molybdoenzyme molybdenum cofactor (rxn16583, EC 2.10.1.1)
- H+ + tungstate + Adenylated molybdopterin => H2O + AMP + W-molybdopterin cofactor (rxn50372)
- Molybdate + Adenylated molybdopterin + Acceptor <=> AMP + RH + MoCo (trioxyo) (rxn59283)